# Calcium peroxide
KEGG compound C18566

Properties:
- Formula: CaO2
- Exact mass: 71.9524
- Mol weight: 72.08

Cross-references:
- CAS: 1305-79-9
- PubChem: 124489240
- ChEBI: 48233
